Transport systems of one family in the Transporter Classification Database ().

Putative phage i-spanin of 109 aas and 1 N-terminal TMS.
  Example: PPS of Escherichia phage TheodorHerzl
  Protein: QXV85012.1 - i-spanin - Escherichia phage TheodorHerzl - 1 TMS

Putative Salmonella phage spanin Rz of 118 aas and 1 N-terminal TMS.
  Example: PPS26 of Salmonella phage FSL SP-038
  Protein: S4TW58 - Spanin Rz - Salmonella phage FSL SP-038 - 1 TMS

Uncharacterized protein of 120 aas with one N-terminal TMS.
  Example: Putative spanin homolog of Enterobacter hormaechei
  Protein: MDY1927352.1 - Enterobacter hormaechei

Putative phage spanin of 130 aas and 1 N-terminal TMS.
  Example: PPS of Citrobacter koseri
  Protein: CDZ85374.1 - prophage protein - Citrobacter koseri - 1 TMS

Uncharacterized protein of 121 aas and 1 TMS.
  Example: UP of Acinetobacter bohemicus
  Protein: WP_202738225.1 - hypothetical protein - Acinetobacter bohemicus - 1 TMS

Uncharacterized protein of 122 aas and 1 N-terminal TMS.
  Example: UP of Klebsiella phage vB
  Protein: H6X3G7 - I-spanin - Klebsiella phage vB_KleM_RaK2 - 1 TMS

Uncharacterized protein of 105 aas and 1 TMS.
  Example: UP of Neisseria gonorrhoeae
  Protein: WP_050175075.1 - hypothetical protein, partial - Neisseria gonorrhoeae - 1 TMS

Uncharacterized protein of 125 aas and 1 TMS.
  Example: UP of Providencia rettgeri
  Protein: MCK9789692.1 - MIF4G domain-containing protein - Providencia rettgeri - 1 TMS

Uncharacterized protein of 123 aas and 1 TMS.
  Example: UP of Hydrogenophaga sp.
  Protein: MBS3998466.1 - MAG: hypothetical protein KGZ67_14230 - Hydrogenophaga sp. - 1 TMS

Putative phage spanin of 109 aas
  Example: Putative phage spanin of Yokenella regensburgei
  Protein: G9Z5S7 - Phage spanin Rz - Yokenella regensburgei ATCC 43003 - 1 TMS

Protein: WP_023295993.1 - hypothetical protein - Enterobacter hormaechei - 1 TMS

Protein: XKC22417

Protein: UCS82820.1

Protein: WP_421722415.1

Spanin of 163 aas and 1 N-terminal TMS of Salmonella phage vB_SenS_ST1UNAM (Rodea M et al. 2024).
  Example: Spanin of Salmonella phage vB_SenS_ST1UNAM
  Substrates: ion, protein
  Protein: WEV89068.1 - spanin - Salmonella phage vB_SenS_ST1UNAM - 1 TMS

DUF2514 family protein of 164 aas and 1 N-terminal TMS.
  Example: DUF2514 family protein of Klebsiella pneumoniae
  Substrates: ion, protein
  Protein: WP_142483240.1 - DUF2514 family protein - Klebsiella pneumoniae - 1 TMS

DUF2514 Spanin of 168 aas and 1 N-terminal TMS.
  Example: DUF2514 spanin of Caudoviricetes sp.
  Substrates: ion, protein
  Protein: DAE34117.1 - MAG TPA: Protein of unknown function (DUF2514) - Caudoviricetes sp. - 1 TMS

Rz-like spanin of 162 aas and 1 N-terminal TMS.
  Example: Spanin of Salmonella phage Segz_1
  Substrates: ion, protein
  Protein: YP_010053377.1 - Rz-like spanin - Salmonella phage Segz_1 - 1 TMS

Putative spanin of 115 aas and 1 N-terminal TMS.
  Example: Spanin of Enterobacter phage EC151
  Protein: qsl98946.1 - Enterobacter phage EC151

Protein: YDF91512.1

Phage spanin Rz; Eubacterial sp. CAG.86, of 112 aas and 1 TMS.
  Example: Rz of Eubacterial sp. CAG.86

Hypothetical protein PUB04_01615 of 109 aas and 1 N-terminal TM
  Example: PUB04_01615 of Clostridia bacterium

Hypothetical protein MRZ64_04125 of 147 aas and 1 N-terminal TMS.
  Example: MRZ64_04125 of Bacteroides pectinophilus

Hypothetical protein of 147 aas and 1 N-terminal TM
  Example: HP of Lachnospira eligens

Together, these records describe The Putative Phage Spanin 13 (Spanin13) Family (TC 1.M.13).